Diversity of insect antiviral immunity: insights from viruses
The diversity of insect antiviral immunity: insights from viruses. João T. Marques, et al. Curr Opin Microbiol. ;32:71-76. PMC4983534, F1

(a) Multiple insect viruses encode virus suppressors of RNAi (VSRs) that can interfere with the siRNA pathway at different steps. Some VSRs can block activation by hiding dsRNA from the Dcr-2 while others can bind siRNAs or interfere with RISC directly. (b) Apoptosis triggered in infected cells can interfere with viral replication and is targeted by diverse virus-encoded mechanisms such as inhibitors of apoptosis proteins (IAPs) or caspase inhibitors of the p35 family (p35 and p49). (c) In insects, translation is inhibited in virus-infected cells by activation of HRI-like eIF2α kinases. Baculoviruses encode PK2, a homolog of eIF2α kinases, that can prevent phosphorylation of eIF2α and translation inhibition. (d) Regulation of the insect IMD/NF-κB pathway by the immunomodulatory cytokine Diedel is important to control both the antiviral response as well as homeostasis. Different insect viruses encode a co-opted version of this endogenous inhibitor of the IMD pathway. See text for more details.
